Schematic representation of major pathways producing and consuming acetyl-CoA in M
Poly-β-Hydroxybutyrate Biosynthesis in the Facultative Methylotroph Methylobacterium extorquens AM1: Identification and Mutation of gap11, gap20, and phaR. Natalia Korotkova, et al. J Bacteriol. 2002 Nov;184(22):6174-6181. PMC151960, F4

Schematic representation of major pathways producing and consuming acetyl-CoA in M. extorquens AM1 during growth on different substrates. (A) Methanol. The main source of acetyl-CoA is the malyl-CoA lyase reaction (, ). The main fate of acetyl-CoA is its conversion to β-hydroxybutyryl-CoA, which is partitioned roughly equally between PHB synthesis and the glyoxylate regeneration pathway (, ). Very little acetyl-CoA is oxidized via the TCA cycle during methylotrophic growth. (B) Succinate. The main source of acetyl-CoA is the pyruvate dehydrogenase reaction. The main fate of acetyl-CoA is oxidation through the TCA cycle, with a lesser flux into PHB. (C) Ethylamine. Acetyl-CoA is made directly from the C2 substrate, and acetyl-CoA is partitioned between the TCA cycle and β-hydroxybutyryl-CoA. A significant flux occurs into both PHB and the glyoxylate regeneration cycle, which generates the C4 acceptors for acetyl-CoA oxidation via the TCA cycle (, , ).
